Embryonic Activation of the AHR leading to Reproductive failure, via epigenetic down-regulation of GnRHR
Adverse outcome pathway 310, AOP-Wiki. Short name: AHR mediated epigenetic reproductive failure

Events in order:
1. Molecular initiating event: Activation, AhR [molecular level]
2. Key event: dimerization, AHR/ARNT [molecular level]
3. Key event: Increase, DNA methyltransferase expression [molecular level]
4. Key event: Increase, hypermethylation of the promotor region of gonadotropin releasing hormone receptor [molecular level]
5. Key event: Decrease, expression of gonadotropin releasing hormone receptor [molecular level]
6. Key event: Reduction, 17beta-estradiol synthesis by ovarian granulosa cells [cellular level]
7. Key event: Reduction, Plasma 17beta-estradiol concentrations [organ level]
8. Key event: Reduction, Vitellogenin synthesis in liver [tissue level]
9. Key event: Reduction, Plasma vitellogenin concentrations [organ level]
10. Key event: Reduction, Vitellogenin accumulation into oocytes and oocyte growth/development [cellular level]
11. Adverse outcome: Reduction, Cumulative fecundity and spawning [individual level]
12. Adverse outcome: Decrease, Population growth rate [population level]

Causal links:
- Activation, AhR -> dimerization, AHR/ARNT (adjacent, evidence high, quantitative understanding moderate)
- dimerization, AHR/ARNT -> Increase, DNA methyltransferase expression (adjacent, evidence moderate, quantitative understanding low)
- Increase, DNA methyltransferase expression -> Increase, hypermethylation of the promotor region of gonadotropin releasing hormone receptor (adjacent, evidence moderate, quantitative understanding low)
- Increase, hypermethylation of the promotor region of gonadotropin releasing hormone receptor -> Decrease, expression of gonadotropin releasing hormone receptor (adjacent, evidence low, quantitative understanding low)
- Decrease, expression of gonadotropin releasing hormone receptor -> Reduction, 17beta-estradiol synthesis by ovarian granulosa cells (adjacent, evidence low, quantitative understanding low)
- Reduction, 17beta-estradiol synthesis by ovarian granulosa cells -> Reduction, Plasma 17beta-estradiol concentrations (adjacent, evidence high, quantitative understanding moderate)
- Reduction, Plasma 17beta-estradiol concentrations -> Reduction, Vitellogenin synthesis in liver (adjacent, evidence high, quantitative understanding moderate)
- Reduction, Vitellogenin synthesis in liver -> Reduction, Plasma vitellogenin concentrations (adjacent, evidence high, quantitative understanding moderate)
- Reduction, Plasma vitellogenin concentrations -> Reduction, Vitellogenin accumulation into oocytes and oocyte growth/development (adjacent, evidence moderate, quantitative understanding low)
- Reduction, Vitellogenin accumulation into oocytes and oocyte growth/development -> Reduction, Cumulative fecundity and spawning (adjacent, evidence moderate, quantitative understanding moderate)
- Reduction, Cumulative fecundity and spawning -> Decrease, Population growth rate (adjacent, evidence moderate, quantitative understanding moderate)
- Reduction, Plasma 17beta-estradiol concentrations -> Reduction, Plasma vitellogenin concentrations (non-adjacent, evidence high, quantitative understanding moderate)

Prototypical stressors: benzo[a]pyrene

Taxa (evidence): zebrafish (high)
Life stages: Embryo (high), Adult, reproductively mature (high)
Sex: Female (high)

Evidence for chemical initiation (Activation, AhR):
The AHR can be activated by several structurally diverse chemicals, but binds preferentially to planar halogenated aromatic hydrocarbons and polycyclic aromatic hydrocarbons. Dioxin-like compounds (DLCs), which include polychlorinated dibenzo-p-dioxins (PCDDs), polychlorinated dibenzofurans (PCDFs) and certain polychlorinated biphenyls (PCBs), are among the most potent AHR ligands[38]. Only a subset of PCDD, PCDF and PCB congeners has been shown to bind to the AHR and cause toxic effects to those elicited by TCDD. Until recently, TCDD was considered to be the most potent DLC in birds[39]; however, recent reports indicate that 2,3,4,7,8-pentachlorodibenzofuran (PeCDF) is more potent than TCDD in some species of birds.[40][13][41][21][42][43] When screened for their ability to induce aryl hydrocarbon hydroxylase (AHH) activity, dioxins with chlorine atoms at a minimum of three out of the four lateral ring positions, and with at least one non-chlorinated ring position are the most active[44]. Of the dioxin-like PCBs, non-ortho congeners are the most toxicologically active, while mono-ortho PCBs are generally less potent[45][9]. Chlorine substitution at ortho positions increases the energetic costs of assuming the coplanar conformation required for binding to the AHR [45]. Thus, a smaller proportion of mono-ortho PCB molecules are able to bind to the AHR and elicit toxic effects, resulting in reduced potency of these congeners. Other PCB congeners, such as di-ortho substituted PCBs, are very weak AHR agonists and do not likely contribute to dioxin-like effects [9].
- Contrary to studies of birds and mammals, even the most potent mono-ortho PCBs bind to AhRs of fishes with very low affinity, if at all (Abnet et al 1999; Doering et al 2014; 2015; Eisner et al 2016; Van den Berg et al 1998).
The role of the AHR in mediating the toxic effects of planar hydrophobic contaminants has been well studied, however the endogenous role of the AHR is less clear [1]. Some endogenous and natural substances, including prostaglandin PGG2 and the tryptophan derivatives indole-3-carbinol, 6-formylindolo[3,2-b]carbazole (FICZ) and kynurenic acid can bind to and activate the AHR. [6][46][47][48][49] The AHR is thought to have important endogenous roles in reproduction, liver and heart development, cardiovascular function, immune function and cell cycle regulation [50][38][51][52][53][54][46][55][56][57] and activation of the AHR by DLCs may therefore adversely affect these processes.

Regulatory relevance (Reduction, Cumulative fecundity and spawning):
Cumulative fecundity is the most apical endpoint considered in the OECD 229 Fish Short Term Reproduction Assay. The OECD 229 assay serves as screening assay for endocrine disruption and associated reproductive impairment (OECD 2012). Fecundity is also an important apical endpoint in the Medaka Extended One Generation Reproduction Test (MEOGRT; OECD Test Guideline 240; OECD 2015).
A variety of fish life cycle tests also include cumulative fecundity as an endpoint (OECD 2008).

Regulatory relevance (Decrease, Population growth rate):
Maintenance of sustainable fish and wildlife populations (i.e., adequate to ensure long-term delivery of valued ecosystem services) is a widely accepted regulatory goal upon which risk assessments and risk management decisions are based.

Known modulating factors:
Modulating Factor (MF) | Influence or Outcome | KER(s) involved
| |